GMP biosynthesis via salvage pathway in Buchnera aphidicola subsp. Schizaphis graminum (strain Sg)

Class: Purine metabolism

Sub-pathway: GMP from guanine
Step 1 of 1: Xanthine-guanine phosphoribosyltransferase, gene gpt (BUsg_242), UniProt Q8K9R8, EC 2.4.2.-, 2.4.2.22
  guanine + 5-phospho-alpha-D-ribose 1-diphosphate => GMP + diphosphate [RHEA:25424]
  xanthine + 5-phospho-alpha-D-ribose 1-diphosphate => XMP + diphosphate [RHEA:10800]
  hypoxanthine + 5-phospho-alpha-D-ribose 1-diphosphate => IMP + diphosphate [RHEA:17973]
  Cofactors: Mg(2+)
  Location: Cell inner membrane; Peripheral membrane protein
  Evidence for the pathway: by sequence model
